Caption: Metabolic pathway of BH4, dopamine, serotonin, and tyrosine.
Paper: Dopa-Responsive Dystonia in Han Chinese Patients: One Novel Heterozygous Mutation in GTP Cyclohydrolase 1 (GCH1) and Three Known Mutations in TH. Kunfang Yang, et al. Med Sci Monit. 2018;24:751-757. PMC5810615, F1
Pathway figure: Metabolic pathway of BH4, dopamine, serotonin, and tyrosine
